# intestine-specific homeobox
KEGG ortholog K24898
Symbol: ISX

## Functional classification
* KEGG Orthology (KO) > Brite Hierarchies > Protein families: genetic information processing > Transcription factors
* Transcription factors > Eukaryotic type > Helix-turn-helix > Homeo domain Paired-related

## Genes in model organisms
* Homo sapiens (human): ISX
* Mus musculus (house mouse): Isx
* Rattus norvegicus (rat): Isx

## References
* Choi MY et al. A dynamic expression survey identifies transcription factors relevant in mouse digestive tract development. Development 133:4119-29 (2006) PMID:16971476
